Organism: Aspergillus terreus

Sub-pathway: sulfite from sulfate
Step 1 of 3: Sulfate adenylyltransferase, gene met3, UniProt P56862, EC 2.7.7.4
  sulfate + ATP + H(+) = adenosine 5'-phosphosulfate + diphosphate [RHEA:18133]
  Regulation: Allosterically inhibited by 3'-phosphoadenosine 5'-phosphosulfate (PAPS).
  Location: Cytoplasm
  Evidence for the pathway: by sequence model

Pathway: hydrogen sulfide biosynthesis (sulfur metabolism) in Aspergillus terreus.
